Regulon: Glycine regulon
Species: Shewanella putrefaciens CN-32
Database: RegPrecise 3
Biological process: Glycine metabolism
Effector: Glycine
Regulator family: RF00504
Regulog: Glycine - Shewanellaceae
Regulator type: RNA regulatory element
Size: 1 genes in 1 operons
Method: comparative genomics reconstruction; positions are relative to the first gene's start codon

Regulated operons:
- glyP. Element: GATGAAGGTAGCAGG... at -464 (score 40.2); GCCTCTGGAGAGACT... at -314 (score 53.3). Genes: glyP (Sputcn32_3143): Sodium/glycine symporter GlyP.
